Transcription Factor - Target Gene NR3C1 BLM FES HDDC3 MAN2A2
GO-CAM causal activity model. Organism: Homo sapiens.
These four genes (BLM, FES, MAN2A2, HDDC3) are next to each other on chr15q26.1 and all 4 are driven by one enhancer bound by GR within a BLM intron. This model is an attempt to capture this 'one enhancer for four target gene promoters' system. Furthermore, they reside in the same Topologically Associated Domain (TAD). This model evolved to having one NR3C1 glucocorticoid receptor activity unit because in this case it binds to ONE enhancer that activates the proomoters of its four target genes.

Activities in causal order:
1. DNA-binding transcription activator activity, RNA polymerase II-specific, enabled by NR3C1 [direct assay: PMID 30809020]
   input: FES [PMID 30809020]; MAN2A2 [PMID 30809020]; FURIN [PMID 30809020]; BLM [PMID 30809020]
   occurs in: chromatin (part of monocyte) [PMID 30809020]
   part of: positive regulation of transcription by RNA polymerase II [PMID 30809020]
   directly positively regulates (+) step 2 (protein histone H3K27 acetyltransferase activity) [evidence: PMID 30809020]
2. histone H3K27 acetyltransferase activity, enabled by protein [direct assay: PMID 30809020]
   occurs in: chromatin (part of monocyte) [PMID 30809020]
   part of: chromatin remodeling [PMID 30809020]
   indirectly positively regulates (+) step 6 (FES activity) [direct assay: PMID 30809020]; step 5 (MAN2A2 activity) [direct assay: PMID 30809020]; step 4 (FURIN activity) [direct assay: PMID 30809020]; step 3 (BLM activity) [direct assay: PMID 30809020]
3. activity of BLM [no data found: GO_REF:0000015]
   occurs in: cellular_component (part of monocyte) [GO_REF:0000015]
   part of: response to glucocorticoid [PMID 30809020]
4. activity of FURIN [no data found: GO_REF:0000015]
   occurs in: cellular_component (part of monocyte) [GO_REF:0000015]
   part of: response to glucocorticoid [PMID 30809020]
5. activity of MAN2A2 [no data found: GO_REF:0000015]
   occurs in: cellular_component (part of monocyte) [GO_REF:0000015]
   part of: response to glucocorticoid [PMID 30809020]
6. activity of FES [no data found: GO_REF:0000015]
   occurs in: cellular_component (part of monocyte) [GO_REF:0000015]
   part of: response to glucocorticoid [PMID 30809020]

Gene products: BLM, FES, FURIN, MAN2A2, NR3C1